Reaction: 3-deacetyl-3-vinylbacteriochlorophyllide a (MNXM725996) + H2O (WATER) = 3-deacetyl-3-(1-hydroxyethyl)bacteriochlorophyllide a (MNXM740376)
Mass and charge balanced.

The same reaction in each source database:
- Rhea: 3-deacetyl-3-(1-hydroxyethyl)bacteriochlorophyllide a = 3-deacetyl-3-vinylbacteriochlorophyllide a + H2O

Names: chlorophyllide a 3(1)-hydratase
EC numbers: 4.2.1.165 (chlorophyllide a 3(1)-hydratase)
Source identifiers: Rhea 48772
MetaNetX MNXR169278
